Signaling in Macrophage Activation (SBML model, repository soli/trap-spaces-as-siphons) (part 3 of 4)

Publication: PMID 18433497

BACKGROUND: The complex yet flexible cellular response to pathogens is orchestrated by the interaction of multiple signalling and metabolic pathways. The molecular regulation of this response has been studied in great detail but comprehensive and unambiguous diagrams describing these events are generally unavailable. Four key signalling cascades triggered early-on in the innate immune response are the toll-like receptor, interferon, NF-kappaB and apoptotic pathways, which co-operate to defend cells against a given pathogen. However, these pathways are commonly viewed as separate entities rather than an integrated network of molecular interactions. RESULTS: Here we describe the construction of a logically represented pathway diagram which attempts to integrate these four pathways central to innate immunity using a modified version of the Edinburgh Pathway Notation. The pathway map is available in a number of electronic formats and editing is supported by yEd graph editor software. CONCLUSION: The map presents a powerful visual aid for interpreting the available pathway interaction knowledge and underscores the valuable contribution well constructed pathway diagrams make to communicating large amounts of molecular interaction data. Furthermore, we discuss issues with the limitations and scalability of pathways presented in this fashion, explore options for automated layout of large pathway networks and demonstrate how such maps can aid the interpretation of functional studies.

- IL1Bgene [cytosol]: symbol S_277; initial 0; levels 0-1. Uniprot ID: P01584
- BCL2 [cytosol]: symbol S_278; initial 0; levels 0-1. B-Cell CLL/lymphoma 2 UniProt ID: P10415 Gene Name: BCL2 Gene ID: 596
- TNFRSF17 [cytosol]: symbol S_279; initial 0; levels 0-1. Uniprot ID: Q02223
- BIRC4cytoplasm [cytosol]: symbol S_280; initial 0; levels 0-1
- IRF5 [cytosol]: symbol S_281; initial 0; levels 0-1. Uniprot ID: Q13568
- IFNAgene [cytosol]: symbol S_282; initial 0; levels 0-1
- BCL2A1gene [cytosol]: symbol S_283; initial 0; levels 0-1. Uniprot ID: Q16548
- CD40_CD40LG_TRAF3 [cytosol]: symbol S_284; initial 0; levels 0-1. Uniprot ID: P25942 Uniprot ID: P29965 Uniprot ID: Q13114
- NFKB1_p50 [cytosol]: symbol S_285; initial 0; levels 0-1
- TRAF1gene [cytosol]: symbol S_286; initial 0; levels 0-1. Uniport iD: Q13077
- Inactive_DNA_Repair [cytosol]: symbol S_287; initial 0; levels 0-1
- IRF5_IRF5cytoplasm [cytosol]: symbol S_289; initial 0; levels 0-1. Uniprot ID: Q13568
- TNF_BAG4_TNFRSF1A [cytosol]: symbol S_290; initial 0; levels 0-1
- IKBKE_TBK1 [cytosol]: symbol S_291; initial 0; levels 0-1. Uniprot ID: Q14164 Uniprot ID: Q9UHD2
- IRF7_IRF7cytoplasm [cytosol]: symbol S_292; initial 0; levels 0-1
- CYCScytoplasm [cytosol]: symbol S_293; initial 0; levels 0-1. Uniprot ID: P99999
- IDFFA [cytosol]: symbol S_294; initial 0; levels 0-1
- TLR7_MYD88_IRAK1_IRAK4_TRAF6 [cytosol]: symbol S_295; initial 0; levels 0-1. Uniprot ID: Q9NYK1 Uniprot ID: Q99836 Uniprot ID: P51617 Uniprot ID: Q9NWZ3 Uniprot ID: Q9Y4K3
- STAT1gene [cytosol]: symbol S_296; initial 0; levels 0-1. Uniport ID: P42224
- CASP8 [cytosol]: symbol S_297; initial 0; levels 0-1. Caspase 8, apoptosis-related cysteine peptidase [Homo sapiens
- TLR9_MYD88_IRAK1_IRAK4 [cytosol]: symbol S_298; initial 0; levels 0-1. Uniprot ID: Q9NR96 Uniprot ID: Q99836 Uniprot ID: P51617 Uniprot ID: Q9NWZ3
- FAS [cytosol]: symbol S_299; initial 0; levels 0-1. Fas (TNF receptor superfamily, member 6) Uniprot ID: P25445
- ENDOGcytoplasm [cytosol]: symbol S_300; initial 0; levels 0-1. Uniprot ID: Q14249
- IRF2gene [cytosol]: symbol S_302; initial 0; levels 0-1. Uniprot ID: P14316
- NFKB2p52_NFKB2p52cytoplasm [cytosol]: symbol S_303; initial 0; levels 0-1. Uniprot ID: Q00653
- STAT2 [cytosol]: symbol S_304; initial 0; levels 0-1. Uniport ID: P52630
- BCL2_BAX [cytosol]: symbol S_305; initial 0; levels 0-1. Uniprot ID: P10415 Uniprot ID: Q07812
- IFNAR2 [cytosol]: symbol S_306; initial 0; levels 0-1. Uniprot ID: P48551
- TAP1gene [cytosol]: symbol S_307; initial 0; levels 0-1. Uniprot ID: Q03518
- TLR9_MYD88_TRAF6_IRF5 [cytosol]: symbol S_308; initial 0; levels 0-1
- CASP6nucleus [cytosol]: symbol S_309; initial 0; levels 0-1
- IRF4 [cytosol]: symbol S_310; initial 0; levels 0-1. Uniprot ID: Q15306
- PDCD8mitochondria [cytosol]: symbol S_311; initial 0; levels 0-1. Uniport ID: O95831
- CD40 [cytosol]: symbol S_312; initial 0; levels 0-1
- ICAM1gene [cytosol]: symbol S_313; initial 0; levels 0-1. Uniprot ID: P05362
- BCL2L1gene [cytosol]: symbol S_314; initial 0; levels 0-1. Uniprot ID: Q07817
- TNF_TNFRSF1B [cytosol]: symbol S_315; initial 0; levels 0-1
- IRF9 [cytosol]: symbol S_316; initial 0; levels 0-1. Uniport ID: Q00978
- BAX [cytosol]: symbol S_317; initial 0; levels 0-1. BAX represents BAX (or BAK) activation by insertion into the outer membrane of mitochondria and oligomerization [1]. BCL2-associated X protein [
- Cell_Shrinkage [cytosol]: symbol S_318; initial 0; levels 0-1
- HTRA2mitochondria [cytosol]: symbol S_319; initial 0; levels 0-1. Uniprot ID: O43464
- IL1R1 [cytosol]: symbol S_320; initial 0; levels 0-1. Uniprot ID: P14778
- BCL2L1_BAD [cytosol]: symbol S_321; initial 0; levels 0-1. Uniprot ID: Q07817 Uniprot ID: Q92934

Logical rules
- dsRNA [cytosol]: level 1 if S_117 = 1; otherwise 0
   inputs: Virus [extracellular] (activates)
- IRF1gene [cytosol]: level 1 if S_8 = 1; otherwise 0
   inputs: STAT1_STAT1nucleus_p2 [cytosol] (activates)
- RELAp65_NFBK1p50nucleus [cytosol]: level 1 if S_68 = 1; otherwise 0
   inputs: RELAp65_NFKB1p50cytoplasm [cytosol] (activates)
- PSMB9gene [cytosol]: level 1 if S_53 = 1 or S_163 = 1; otherwise 0
   inputs: IRF1_IRF1nucleus [cytosol] (activates), IRF2 [cytosol] (activates)
- ProCASP10 [cytosol]: level 1 if S_259 = 1; otherwise 0
   inputs: External_Activator [extracellular] (activates)
- TLR3_TLR3 [cytosol]: level 1 if S_1 = 1 and S_187 = 1; otherwise 0
   inputs: TLR3 [cytosol] (activates), dsRNA [cytosol] (activates)
- CASP7nucleus [cytosol]: level 1 if S_93 = 1; otherwise 0
   inputs: CASP7cytoplasm [cytosol] (activates)
- STAT1_STAT1nucleus_p2 [cytosol]: level 1 if S_184 = 1; otherwise 0
   inputs: PTP [cytosol] (inhibits), STAT1_STAT1nucleus_p1 [cytosol] (activates)
- TNFSF10_TNFSF10B_FADD [cytosol]: level 1 if S_86 = 1 and S_25 = 1; otherwise 0
   inputs: FADD [cytosol] (activates), TNFSF10_TNFSF10B [cytosol] (activates)
- ssRNA [cytosol]: level 1 if S_117 = 1; otherwise 0
   inputs: Virus [extracellular] (activates)
- IRF5_IRF5nucleus [cytosol]: level 1 if S_289 = 1; otherwise 0
   inputs: IRF5_IRF5cytoplasm [cytosol] (activates)
- TNFRSF10Bgene [cytosol]: level 1 if S_43 = 1; otherwise 0
   inputs: TP53nucleus [cytosol] (activates)
- PDCD8nucleus [cytosol]: level 1 if S_91 = 1; otherwise 0
   inputs: PDCD8cytoplasm [cytosol] (activates)
- FAF1 [cytosol]: level 1 if S_259 = 1; otherwise 0
   inputs: External_Activator [extracellular] (activates)
- CASP6cytoplasm [cytosol]: level 1 if S_79 = 1 and S_237 = 1; otherwise 0
   inputs: CASP9 [cytosol] (activates), ProCASP6 [cytosol] (activates)
- TNFSF13B_TNFRSF17 [cytosol]: level 1 if S_129 = 1 and S_279 = 1; otherwise 0
   inputs: TNFSF13B [extracellular] (activates), TNFRSF17 [cytosol] (activates)
- OAS1gene [cytosol]: level 1 if S_216 = 1 or S_11 = 1 or S_53 = 1 or S_58 = 1; otherwise 0
   inputs: ISGF3nucleus [cytosol] (activates), IRF8 [cytosol] (activates), IRF5_IRF5nucleus [cytosol] (activates), IRF1_IRF1nucleus [cytosol] (activates)
- CBP [cytosol]: level 1 if S_233 = 1 and S_60 = 1; otherwise 0
   inputs: CREBBP [cytosol] (activates), EP300 [cytosol] (activates)
- PRKCZ [cytosol]: level 1 if S_259 = 1; otherwise 0
   inputs: External_Activator [extracellular] (activates)
- TLR5 [cytosol]: level 1 if S_259 = 1; otherwise 0
   inputs: External_Activator [extracellular] (activates)
- NFKB2p52_NFKB2p52nucleus [cytosol]: level 1 if S_303 = 1; otherwise 0
   inputs: NFKB2p52_NFKB2p52cytoplasm [cytosol] (activates)
- NFKB2p52_RELBnucleus [cytosol]: level 1 if S_228 = 1; otherwise 0
   inputs: NFKB2p52_RELBcytoplasm [cytosol] (activates)
- TYK2 [cytosol]: level 1 if S_259 = 1; otherwise 0
   inputs: External_Activator [extracellular] (activates)
- FADD [cytosol]: level 1 if S_259 = 1; otherwise 0
   inputs: External_Activator [extracellular] (activates)
- ProCASP2 [cytosol]: level 1 if S_259 = 1; otherwise 0
   inputs: External_Activator [extracellular] (activates)
- IRF3_IRF7nucleus [cytosol]: level 1 if S_44 = 1; otherwise 0
   inputs: IRF3_IRF7cytoplasm [cytosol] (activates)
- TLR7 [cytosol]: level 1 if S_259 = 1; otherwise 0
   inputs: External_Activator [extracellular] (activates)
- EIF2AK2gene [cytosol]: level 1 if S_216 = 1 or S_53 = 1; otherwise 0
   inputs: ISGF3nucleus [cytosol] (activates), IRF1_IRF1nucleus [cytosol] (activates)
- SP100gene [cytosol]: level 1 if S_11 = 1; otherwise 0
   inputs: IRF5_IRF5nucleus [cytosol] (activates)
- TLR4_TICAM1_TICAM2 [cytosol]: level 1 if S_62 = 1 and S_186 = 1 and S_121 = 1; otherwise 0
   inputs: TLR4 [cytosol] (activates), TICAM1 [cytosol] (activates), TICAM2 [cytosol] (activates)
- ILIB_IL1R1_MYD88_IRAK1_IRAK4 [cytosol]: level 1 if S_213 = 1 and S_70 = 1 and S_118 = 1 and S_144 = 1; otherwise 0
   inputs: ILIB_IL1R1 [cytosol] (activates), IRAK1 [cytosol] (activates), MYD88 [cytosol] (activates), IRAK4 [cytosol] (activates)
- IFNAR [cytosol]: level 1 if S_127 = 1 and S_42 = 1 and S_306 = 1 and S_24 = 1 and S_87 = 1 or S_135 = 1 and S_42 = 1 and S_306 = 1 and S_24 = 1 and S_87 = 1; otherwise 0
   inputs: IFNB1 [extracellular] (activates), IFNA [extracellular] (activates), IFNAR1 [cytosol] (activates), IFNAR2 [cytosol] (activates), TYK2 [cytosol] (activates), JAK1 [cytosol] (activates)
- PRKRAgene [cytosol]: level 1 if S_11 = 1; otherwise 0
   inputs: IRF5_IRF5nucleus [cytosol] (activates)
- IKBKG [cytosol]: level 1 if S_259 = 1; otherwise 0
   inputs: External_Activator [extracellular] (activates)
- IRF3_IRF5nucleus [cytosol]: level 1 if S_143 = 1; otherwise 0
   inputs: IRF3_IRF5cytoplasm [cytosol] (activates)
- HTRA2cytoplasm [cytosol]: level 1 if S_59 = 1 and S_319 = 1; otherwise 0
   inputs: HTRA2mitochondria [cytosol] (activates), tBID [cytosol] (activates)
- BBC3gene [cytosol]: level 1 if S_43 = 1; otherwise 0
   inputs: TP53nucleus [cytosol] (activates)
- DFFA [cytosol]: level 1 if S_259 = 1; otherwise 0
   inputs: External_Activator [extracellular] (activates)
- IFNAR1 [cytosol]: level 1 if S_259 = 1; otherwise 0
   inputs: External_Activator [extracellular] (activates)
- TP53nucleus [cytosol]: level 1 if S_254 = 1; otherwise 0
   inputs: TP53cytoplasm [cytosol] (activates)
- IRF3_IRF7cytoplasm [cytosol]: level 1 if S_119 = 1 and S_189 = 1; otherwise 0
   inputs: IRF7 [cytosol] (activates), IRF3 [cytosol] (activates)
- CASP10 [cytosol]: level 1 if S_5 = 1 and S_195 = 1; otherwise 0
   inputs: ProCASP10 [cytosol] (activates), TNF_TNFRSF1A_FADD_TRADD [cytosol] (activates)
- MAP3K7IP1 [cytosol]: level 1 if S_259 = 1; otherwise 0
   inputs: External_Activator [extracellular] (activates)
- TNFSF10_TNFRSF10A_FADD [cytosol]: level 1 if S_268 = 1 and S_25 = 1; otherwise 0
   inputs: FADD [cytosol] (activates), TNFSF10_TNFRSF10A [cytosol] (activates)
- CHUK [cytosol]: level 1 if S_259 = 1; otherwise 0
   inputs: External_Activator [extracellular] (activates)
- IRF3_IRF3cytoplasm [cytosol]: level 1 if S_119 = 1; otherwise 0
   inputs: IRF3 [cytosol] (activates)
- Diacyl_Lipopeptides [cytosol]: level 1 if S_15 = 1; otherwise 0
   inputs: Bacteria [extracellular] (activates)
- SOCS3 [cytosol]: level 1 if S_259 = 1; otherwise 0
   inputs: External_Activator [extracellular] (activates)
- IFNGR [cytosol]: level 1 if S_288 = 1 and S_192 = 1 and S_239 = 1 and S_194 = 1; otherwise 0
   inputs: SOCS3 [cytosol] (inhibits), IFNG [extracellular] (activates), IFNGR1 [cytosol] (activates), PTPN2 [cytosol] (inhibits), SOCS1 [cytosol] (inhibits), IFNGR2 [cytosol] (activates), JAK2 [cytosol] (activates)
- IRF1_IRF1nucleus [cytosol]: level 1 if S_222 = 1; otherwise 0
   inputs: IRF1_IRF1cytoplasm [cytosol] (activates)
- RELA_p65 [cytosol]: level 1 if S_172 = 1; otherwise 0
   inputs: RELA_NFKB1_Activator [extracellular] (activates)
- Apoptosis [cytosol]: level 1 if S_318 = 1 or S_287 = 1 or S_73 = 1 or S_165 = 1; otherwise 0
   inputs: Inactivation_of_Protein_Synthesis [cytosol] (activates), Cell_Shrinkage [cytosol] (activates), DNA_Fragmentation [cytosol] (activates), Inactive_DNA_Repair [cytosol] (activates)
- IRF5_IRF7nucleus [cytosol]: level 1 if S_132 = 1; otherwise 0
   inputs: IRF5_IRF7cytoplasm [cytosol] (activates)
- TLR7_MYD88_TRAF6_IRF5 [cytosol]: level 1 if S_84 = 1 and S_208 = 1 and S_118 = 1 and not (S_281 = 1); otherwise 0
   inputs: IRF5 [cytosol] (inhibits), TLR7_TLR7 [cytosol] (activates), TRAF6 [cytosol] (activates), MYD88 [cytosol] (activates)
- IRF8 [cytosol]: level 1 if S_53 = 1 or S_163 = 1; otherwise 0
   inputs: IRF1_IRF1nucleus [cytosol] (activates), IRF2 [cytosol] (activates)
- tBID [cytosol]: level 1 if S_147 = 1 and (S_63 = 1 or S_297 = 1); otherwise 0
   inputs: CASP2 [cytosol] (activates), BID [cytosol] (activates), CASP8 [cytosol] (activates)
- CREBBP [cytosol]: level 1 if S_259 = 1; otherwise 0
   inputs: External_Activator [extracellular] (activates)
- RPS6KA5 [cytosol]: level 1 if S_259 = 1; otherwise 0
   inputs: External_Activator [extracellular] (activates)
- TLR4 [cytosol]: level 1 if S_152 = 1; otherwise 0
   inputs: LPS [cytosol] (activates)
- CASP2 [cytosol]: level 1 if S_26 = 1 and S_246 = 1; otherwise 0
   inputs: Fragmented_DNAcytoplasm [cytosol] (activates), ProCASP2 [cytosol] (activates)
- TNF_TNFRSF1A_FADD_TRADD_TRAF2_RIPK1 [cytosol]: level 1 if S_195 = 1 and S_125 = 1 and S_90 = 1; otherwise 0
   inputs: RIPK1 [cytosol] (activates), TRAF2cytoplasm [cytosol] (activates), TNF_TNFRSF1A_FADD_TRADD [cytosol] (activates)
- ISGF3cytoplasm [cytosol]: level 1 if S_217 = 1 and S_316 = 1; otherwise 0
   inputs: STAT1_STAT2 [cytosol] (activates), IRF9 [cytosol] (activates)
- IFIT1gene [cytosol]: level 1 if S_11 = 1; otherwise 0
   inputs: IRF5_IRF5nucleus [cytosol] (activates)
- RELAp65_NFKB1p50cytoplasm [cytosol]: level 1 if S_176 = 1 and (S_61 = 1 or S_275 = 1 or S_223 = 1 or S_48 = 1 or S_20 = 1 or S_111 = 1); otherwise 0
   inputs: NFKBIA_RELAp65_NFKB1p50 [cytosol] (activates), RPS6KA5 [cytosol] (activates), TBK1 [cytosol] (activates), IKBKB [cytosol] (activates), CHUK [cytosol] (activates), PRKCZ [cytosol] (activates), MAP3K7 [cytosol] (activates)
- G1P2gene [cytosol]: level 1 if S_216 = 1 or S_53 = 1 and S_310 = 1 and S_58 = 1 and S_271 = 1 or S_163 = 1 and S_310 = 1 and S_58 = 1 and S_271 = 1 or S_19 = 1 and (S_204 = 1 or S_27 = 1); otherwise 0
   inputs: ISGF3nucleus [cytosol] (activates), IRF3_IRF3nucleus [cytosol] (activates), IRF3_IRF7nucleus [cytosol] (activates), IRF4 [cytosol] (activates), IRF8 [cytosol] (activates), CBP [cytosol] (activates), IRF1_IRF1nucleus [cytosol] (activates), IRF2 [cytosol] (activates), SPI1 [cytosol] (activates)
- IRAK1 [cytosol]: level 1 if S_259 = 1; otherwise 0
   inputs: External_Activator [extracellular] (activates)
- SOCS1 [cytosol]: level 1 if S_259 = 1; otherwise 0
   inputs: External_Activator [extracellular] (activates)
- APAF1_CYCS [cytosol]: level 1 if S_123 = 1 and S_293 = 1; otherwise 0
   inputs: CYCScytoplasm [cytosol] (activates), APAF1 [cytosol] (activates)
- DNA_Fragmentation [cytosol]: level 1 if S_294 = 1 or S_258 = 1; otherwise 0
   inputs: IDFFA [cytosol] (activates), Fragmented_DNAnucleus [cytosol] (activates)
- CCL5gene [cytosol]: level 1 if S_53 = 1; otherwise 0
   inputs: IRF1_IRF1nucleus [cytosol] (activates)
- HLA_Bgene [cytosol]: level 1 if S_58 = 1; otherwise 0
   inputs: IRF8 [cytosol] (activates), IRF2 [cytosol] (inhibits)
- TLR1_TLR2_TIRAP_MYD88_IRAK2_IRAK1_IRAK4 [cytosol]: level 1 if S_115 = 1 and S_70 = 1 and S_113 = 1 and S_118 = 1 and S_144 = 1 and S_255 = 1; otherwise 0
   inputs: TLR1_TLR2 [cytosol] (activates), IRAK1 [cytosol] (activates), TIRAP [cytosol] (activates), MYD88 [cytosol] (activates), IRAK4 [cytosol] (activates), IRAK2 [cytosol] (activates)
- CXCL9gene [cytosol]: level 1 if S_8 = 1; otherwise 0
   inputs: STAT1_STAT1nucleus_p2 [cytosol] (activates)
- MAP3K7IP2 [cytosol]: level 1 if S_259 = 1; otherwise 0
   inputs: External_Activator [extracellular] (activates)
- ProCASP6 [cytosol]: level 1 if S_32 = 1; otherwise 0
   inputs: CASP6_Activator [extracellular] (activates)
- G1P3gene [cytosol]: level 1 if S_58 = 1; otherwise 0
   inputs: IRF8 [cytosol] (activates)
- GBP1gene [cytosol]: level 1 if S_53 = 1 or S_163 = 1; otherwise 0
   inputs: IRF1_IRF1nucleus [cytosol] (activates), IRF2 [cytosol] (activates)
- TNFRSF1A [cytosol]: level 1 if S_259 = 1; otherwise 0
   inputs: External_Activator [extracellular] (activates)
- RELB [cytosol]: level 1 if S_259 = 1; otherwise 0
   inputs: External_Activator [extracellular] (activates)
- TLR7_TLR7 [cytosol]: level 1 if S_29 = 1 and S_10 = 1; otherwise 0
   inputs: ssRNA [cytosol] (activates), TLR7 [cytosol] (activates)
- IFR5gene [cytosol]: level 1 if S_43 = 1 or S_175 = 1; otherwise 0
   inputs: TP53nucleus [cytosol] (activates), STAT1_STAT1_IRF9nucleus [cytosol] (activates)
- TNFSF10_TNFSF10B [cytosol]: level 1 if S_142 = 1 and S_234 = 1; otherwise 0
   inputs: TNFSF10 [extracellular] (activates), TNFRSF10B [cytosol] (activates)
- JAK1 [cytosol]: level 1 if S_259 = 1; otherwise 0
   inputs: External_Activator [extracellular] (activates)
- STAT1 [cytosol]: level 1 if S_52 = 1; otherwise 0
   inputs: IFNGR [cytosol] (activates)
- ProCASP8 [cytosol]: level 1 if S_259 = 1; otherwise 0
   inputs: External_Activator [extracellular] (activates)
- TRAF2cytoplasm [cytosol]: level 1 if S_259 = 1; otherwise 0
   inputs: External_Activator [extracellular] (activates)
- PDCD8cytoplasm [cytosol]: level 1 if S_59 = 1 and S_311 = 1; otherwise 0
   inputs: tBID [cytosol] (activates), PDCD8mitochondria [cytosol] (activates)
- TRAF3 [cytosol]: level 1 if S_259 = 1; otherwise 0
   inputs: External_Activator [extracellular] (activates)
- CASP7cytoplasm [cytosol]: level 1 if S_225 = 1 and (S_45 = 1 or S_145 = 1 or S_297 = 1); otherwise 0
   inputs: ProCASP7 [cytosol] (activates), CASP10 [cytosol] (activates), Apoptosome [cytosol] (activates), BIRC4cytoplasm [cytosol] (inhibits), CASP8 [cytosol] (activates)
- IRF1cytoplasm [cytosol]: level 1 if S_160 = 1 or S_106 = 1 or S_174 = 1; otherwise 0
   inputs: PKA [cytosol] (activates), PKC [cytosol] (activates), CKII [cytosol] (activates)
- BCL2L1mitochondria [cytosol]: level 1 if S_146 = 1; otherwise 0
   inputs: Mitochondrial_Activator [extracellular] (activates)
- IL15gene [cytosol]: level 1 if S_53 = 1; otherwise 0
   inputs: IRF1_IRF1nucleus [cytosol] (activates)
- PLSCR1gene [cytosol]: level 1 if S_11 = 1; otherwise 0
   inputs: IRF5_IRF5nucleus [cytosol] (activates)
- ENDOGnucleus [cytosol]: level 1 if S_300 = 1; otherwise 0
   inputs: ENDOGcytoplasm [cytosol] (activates)
- GAS2 [cytosol]: level 1 if S_259 = 1; otherwise 0
   inputs: External_Activator [extracellular] (activates)
- PDCD8_HSPA1A [cytosol]: level 1 if S_91 = 1 and S_229 = 1; otherwise 0
   inputs: PDCD8cytoplasm [cytosol] (activates), HSPA1A [cytosol] (activates)
- Triacyl_Lipopeptides [cytosol]: level 1 if S_15 = 1; otherwise 0
   inputs: Bacteria [extracellular] (activates)
- TRAF2gene [cytosol]: level 1 if S_3 = 1; otherwise 0
   inputs: RELAp65_NFBK1p50nucleus [cytosol] (activates)
- TLR3_TICAM1_TICAM2_RIPK1 [cytosol]: level 1 if S_262 = 1 and S_125 = 1; otherwise 0
   inputs: RIPK1 [cytosol] (activates), TLR3_TICAM1_TICAM2 [cytosol] (activates)
- TNFRSF1B [cytosol]: level 1 if S_259 = 1; otherwise 0
   inputs: External_Activator [extracellular] (activates)
- PKC [cytosol]: level 1 if S_301 = 1; otherwise 0
   inputs: IRF1_IRF1_Activator [extracellular] (activates)
- IRF7_IRF7nucleus [cytosol]: level 1 if S_292 = 1; otherwise 0
   inputs: IRF7_IRF7cytoplasm [cytosol] (activates)
- MAP3K14 [cytosol]: level 1 if S_250 = 1 or S_249 = 1 or S_284 = 1; otherwise 0
   inputs: TNF_TNFRSF1B_TRAF2 [cytosol] (activates), CD40_CD40LG_TRAF3 [cytosol] (activates), TNFSF13B_TNFRSF17_TRAF5 [cytosol] (activates)
- TRAF5 [cytosol]: level 1 if S_259 = 1; otherwise 0
   inputs: External_Activator [extracellular] (activates)
- BIRC4gene [cytosol]: level 1 if S_3 = 1; otherwise 0
   inputs: RELAp65_NFBK1p50nucleus [cytosol] (activates)
- MAP3K7 [cytosol]: level 1 if S_259 = 1; otherwise 0
   inputs: External_Activator [extracellular] (activates)
- HIST2H4gene [cytosol]: level 1 if S_53 = 1 or S_163 = 1; otherwise 0
   inputs: IRF1_IRF1nucleus [cytosol] (activates), IRF2 [cytosol] (activates)
- TIRAP [cytosol]: level 1 if S_259 = 1; otherwise 0
   inputs: External_Activator [extracellular] (activates)
- CASP3cytoplasm [cytosol]: level 1 if S_214 = 1 and (S_261 = 1 or S_145 = 1 or S_297 = 1); otherwise 0
   inputs: CASP4 [cytosol] (activates), Apoptosome [cytosol] (activates), ProCASP3 [cytosol] (activates), BIRC4cytoplasm [cytosol] (inhibits), BIRC2 [cytosol] (inhibits), CASP8 [cytosol] (activates)
- TLR1_TLR2 [cytosol]: level 1 if S_102 = 1; otherwise 0
   inputs: Triacyl_Lipopeptides [cytosol] (activates)
- PRKRA [cytosol]: level 1 if S_259 = 1; otherwise 0
   inputs: External_Activator [extracellular] (activates)
- MYD88 [cytosol]: level 1 if S_259 = 1; otherwise 0
   inputs: External_Activator [extracellular] (activates)
- IRF3 [cytosol]: level 1 if S_291 = 1 or S_181 = 1; otherwise 0
   inputs: TLR3_TICAM1_TICAM2_TBK1 [cytosol] (activates), IKBKE_TBK1 [cytosol] (activates)
- BCL3 [cytosol]: level 1 if S_259 = 1; otherwise 0
   inputs: External_Activator [extracellular] (activates)
- TICAM2 [cytosol]: level 1 if S_259 = 1; otherwise 0
   inputs: External_Activator [extracellular] (activates)
- RIPK3 [cytosol]: level 1 if S_259 = 1; otherwise 0
   inputs: External_Activator [extracellular] (activates)
- APAF1 [cytosol]: level 1 if S_259 = 1; otherwise 0
   inputs: External_Activator [extracellular] (activates)
- RIPK1 [cytosol]: level 1 if S_259 = 1; otherwise 0
   inputs: External_Activator [extracellular] (activates)
- IPARP [cytosol]: level 1 if S_207 = 1 and (S_7 = 1 or S_240 = 1); otherwise 0
   inputs: CASP7nucleus [cytosol] (activates), PARP [cytosol] (activates), CASP3nucleus [cytosol] (activates)
- APAF1gene [cytosol]: level 1 if S_43 = 1; otherwise 0
   inputs: TP53nucleus [cytosol] (activates)
- TLR9 [cytosol]: level 1 if S_259 = 1; otherwise 0
   inputs: External_Activator [extracellular] (activates)
- CIITAgene [cytosol]: level 1 if S_53 = 1 or S_163 = 1; otherwise 0
   inputs: IRF1_IRF1nucleus [cytosol] (activates), IRF2 [cytosol] (activates)
- IRF5_IRF7cytoplasm [cytosol]: level 1 if S_281 = 1; otherwise 0
   inputs: IRF5 [cytosol] (activates)
- TLR5_TLR5 [cytosol]: level 1 if S_21 = 1 and S_226 = 1; otherwise 0
   inputs: Flagellin [cytosol] (activates), TLR5 [cytosol] (activates)
- NFKBIA [cytosol]: level 1 if S_172 = 1 or S_176 = 1; otherwise 0
   inputs: NFKBIA_RELAp65_NFKB1p50 [cytosol] (activates), RELA_NFKB1_Activator [extracellular] (activates), Ub [cytosol] (inhibits)
- ILIB_IL1R1_MYD88_IRAK1_IRAK4_TRAF6 [cytosol]: level 1 if S_34 = 1 and S_208 = 1; otherwise 0
   inputs: TRAF6 [cytosol] (activates), ILIB_IL1R1_MYD88_IRAK1_IRAK4 [cytosol] (activates)